One subsystem of Published model iMP429_fixed, a genome-scale metabolic model of an organism that the file does not name: 18 reactions and 21 genes.
The model file names no subsystems; reactions are grouped by the subsystem or pathway that their identifiers have in BiGG, VMH, KEGG or MetaCyc, so a group may be only a fragment of its pathway.

1. Alanyl tRNA synthetase, EC 6.1.1.7
   L-Alanine + ATP(4-) + tRNA(Ala) => L-Alanyl-tRNA(Ala) + AMP + H+ + Diphosphate  (cytosol)
   Genes: stu0457

2. Arginyl tRNA synthetase, EC 6.1.1.19
   L-Arginine + ATP(4-) + tRNA(Arg) => AMP + L-Arginyl-tRNA(Arg) + H+ + Diphosphate  (cytosol)
   Genes: stu0047

3. Asparaginyl tRNA synthetase, EC 6.1.1.22
   L-Asparagine + ATP(4-) + tRNA(Asn) => AMP + L-Asparaginyl-tRNA(Asn) + H+ + Diphosphate  (cytosol)
   Genes: stu0818

4. Aspartyl tRNA synthetase, EC 6.1.1.12, 6.1.1.23
   L-Aspartate + ATP(4-) + tRNA(Asp) => AMP + L-Aspartyl-tRNA(Asp) + H+ + Diphosphate  (cytosol)
   Genes: stu1969

5. Cysteinyl tRNA synthetase, EC 6.1.1.15, 6.1.1.16
   ATP(4-) + L-Cysteine + tRNA(Cys) => AMP + L-Cysteinyl-tRNA(Cys) + H+ + Diphosphate  (cytosol)
   Genes: stu0084

6. Glycyl tRNA synthetase, EC 6.1.1.14
   ATP(4-) + Glycine + tRNA(Gly) => AMP + Glycyl-tRNA(Gly) + H+ + Diphosphate  (cytosol)
   Genes: stu0505 and stu0507

7. Histidyl tRNA synthetase, EC 6.1.1.21
   ATP(4-) + L-Histidine + tRNA(His) => AMP + H+ + L-Histidyl-tRNA(His) + Diphosphate  (cytosol)
   Genes: stu1971

8. Isoleucyl tRNA synthetase, EC 6.1.1.5
   ATP(4-) + L-Isoleucine + tRNA(Ile) => AMP + H+ + L-Isoleucyl-tRNA(Ile) + Diphosphate  (cytosol)
   Genes: stu0741

9. Leucyl tRNA synthetase, EC 6.1.1.4
   ATP(4-) + L-Leucine + tRNA(Leu) => AMP + H+ + L-Leucyl-tRNA(Leu) + Diphosphate  (cytosol)
   Genes: stu0220

10. Lysyl tRNA synthetase, EC 6.1.1.6
   ATP(4-) + L-Lysine + tRNA(Lys) => AMP + H+ + L-Lysine-tRNA (Lys) + Diphosphate  (cytosol)
   Genes: stu0692

11. Methionyl tRNA synthetase, EC 6.1.1.10
   ATP(4-) + L-Methionine + tRNA(Met) => AMP + H+ + L-Methionyl-tRNA (Met) + Diphosphate  (cytosol)
   Genes: stu0451

12. Phenylalanyl tRNA synthetase, EC 6.1.1.20
   ATP(4-) + L-Phenylalanine + tRNA(Phe) => AMP + H+ + L-Phenylalanyl-tRNA(Phe) + Diphosphate  (cytosol)
   Genes: stu1292 and stu1294

13. Prolyl tRNA synthetase, EC 6.1.1.15
   ATP(4-) + L-Proline + tRNA(Pro) => AMP + H+ + Diphosphate + L-Prolyl-tRNA(Pro)  (cytosol)
   Genes: stu0200

14. Seryl tRNA synthetase, EC 6.1.1.11
   ATP(4-) + L-Serine + tRNA(Ser) => AMP + H+ + Diphosphate + L-Seryl-tRNA(Ser)  (cytosol)
   Genes: stu0329

15. Threonyl tRNA synthetase, EC 6.1.1.3
   ATP(4-) + L-Threonine + tRNA(Thr) => AMP + H+ + Diphosphate + L-Threonyl-tRNA(Thr)  (cytosol)
   Genes: stu0572

16. Tryptophanyl tRNA synthetase, EC 6.1.1.2
   ATP(4-) + tRNA(Trp) + L-Tryptophan => AMP + H+ + Diphosphate + L-Tryptophanyl-tRNA(Trp)  (cytosol)
   Genes: stu2018

17. Tyrosyl tRNA synthetase, EC 6.1.1.1
   ATP(4-) + tRNA(Tyr) + L-Tyrosine => AMP + H+ + Diphosphate + L-Tyrosyl-tRNA(Tyr)  (cytosol)
   Genes: stu1043 or stu1870

18. Valyl tRNA synthetase, EC 6.1.1.9
   ATP(4-) + tRNA(Val) + L-Valine => AMP + H+ + Diphosphate + L-Valyl-tRNA(Val)  (cytosol)
   Genes: stu0477

Subsystem: tRNA charging